A tailoring enzyme of natural product biosynthesis.

Organism: Aetokthonos hydrillicola Thurmond2011
Cluster: aetokthonotoxin (MIBiG BGC0002643)
Cofactors: FAD
Capable of iodinating and brominating arenes and olefins

Reaction 1: halogenation. Bromination of L-tryptophan, leading to 5-bromotryptophan
  NC(Cc1c[nH]c2ccccc12)C(=O)O => NC(Cc1c[nH]c2ccc(Br)cc12)C(=O)O
  reaction SMARTS: [#7:1]-[#6:2](-[#6:13](-[#8:15])=[#8:14])-[#6:3]-[#6:4]1:[#6:12]2:[#6:7](:[#6:8]:[#6:9]:[#6:10]:[#6:11]:2):[#7:6]:[#6:5]:1>>[#7:1]-[#6:2](-[#6:13](-[#8:15])=[#8:14])-[#6:3]-[#6:4]1:[#6:12]2:[#6:7](:[#6:8]:[#6:9]:[#6:10](:[#6:11]:2)-[Br]):[#7:6]:[#6:5]:1
  evidence: In vitro assay; doi:10.1021/jacs.1c12778
Reaction 2: halogenation. Bromination of 5-bromotryptophan, leading to 5,7-bromotryptophan
  NC(Cc1c[nH]c2ccc(Br)cc12)C(=O)O => NC(Cc1c[nH]c2c(Br)cc(Br)cc12)C(=O)O
  reaction SMARTS: [#7:1]-[#6:2](-[#6:13](-[#8:15])=[#8:14])-[#6:3]-[#6:4]1:[#6:12]2:[#6:7](:[#6:8]:[#6:9]:[#6:10](:[#6:11]:2)-[Br:16]):[#7:6]:[#6:5]:1>>[#7:1]-[#6:2](-[#6:13](-[#8:15])=[#8:14])-[#6:3]-[#6:4]1:[#6:12]2:[#6:7](:[#6:8](-[Br]):[#6:9]:[#6:10](:[#6:11]:2)-[Br:16]):[#7:6]:[#6:5]:1
  evidence: In vitro assay; doi:10.1021/jacs.1c12778

References: doi:10.1021/jacs.1c12778

The enzyme is AetF, Flavin-dependent halogenase (MITE MITE0000126; uniprot A0A861B9Z9, genpept QNL15176.1).